Megestrol Acetate
Rattus norvegicus, Comparative Toxicogenomics Database, MeSH D019290

Interactions in context:
- [Ethinyl Estradiol co-treated with Megestrol Acetate] results in decreased expression of BCL11B mRNA (PMID 22085904)
- [Ethinyl Estradiol co-treated with Megestrol Acetate] results in increased expression of MMP12 protein (PMID 22085904)
- [Ethinyl Estradiol co-treated with Megestrol Acetate] results in increased expression of MMP3 protein (PMID 22085904)
- [Ethinyl Estradiol co-treated with Megestrol Acetate] results in increased expression of MMP8 protein (PMID 22085904)
- [Ethinyl Estradiol co-treated with Megestrol Acetate] results in decreased expression of TNC mRNA (PMID 22085904)
